MNXR177488: acetoacetyl-[acyl-carrier protein] reductase

Reaction: NADP(+) (MNXM5) + O-(S-3R-hydroxybutanoylpantetheine-4'-phosphoryl)-L-serine residue (MNXM728725) = acetoacetyl-[acp] (MNXM727386) + NADPH (MNXM738702)
Not balanced or not checked.
EC numbers: 1.1.1.100 (3-oxoacyl-[acyl-carrier-protein] reductase)

The same reaction in each source database:
- ModelSEED rxn25637 (acetoacetyl-[acyl-carrier protein] reductase; RXN-9514.c): NADPH + H+ + Acetoacetyl-ACP = NADP + Beta-3-hydroxybutyryl-ACPs
- ModelSEED rxn38479 (acetoacetyl-[acyl-carrier protein] reductase; RXN-9514.d): NADPH + H+ + Acetoacetyl-ACP = NADP + Beta-3-hydroxybutyryl-ACPs
- ModelSEED rxn38480 (acetoacetyl-[acyl-carrier protein] reductase; RXN-9514.m): NADPH + H+ + Acetoacetyl-ACP = NADP + Beta-3-hydroxybutyryl-ACPs
- ModelSEED rxn38481 (acetoacetyl-[acyl-carrier protein] reductase; RXN-9514.n): NADPH + H+ + Acetoacetyl-ACP = NADP + Beta-3-hydroxybutyryl-ACPs
